Organism: Scenedesmus vacuolatus (Green alga) (Coelastrella vacuolata)

Sub-pathway: pyruvate from D-glyceraldehyde 3-phosphate
Step 1 of 5: Glyceraldehyde-3-phosphate dehydrogenase, cytosolic, gene GapC, UniProt Q8VXQ8, EC 1.2.1.12
  D-glyceraldehyde 3-phosphate + phosphate + NAD(+) = (2R)-3-phospho-glyceroyl phosphate + NADH + H(+) [RHEA:10300]
  Location: Cytoplasm
  Function: Key enzyme in glycolysis that catalyzes the first step of the pathway by converting D-glyceraldehyde 3-phosphate (G3P) into 3-phospho-D-glyceroyl phosphate. Essential for the maintenance of cellular ATP levels and carbohydrate metabolism (By similarity).

Pathway: glycolysis (carbohydrate degradation) in Scenedesmus vacuolatus (Green alga) (Coelastrella vacuolata).
